Curated chemical-gene interactions, Comparative Toxicogenomics Database
Organism: Rattus norvegicus

The compound results in increased expression of mRNA:
- Akap12, Aurkb, Ccn2, Ccnb1, Ccnb2, Cdc42ep1, Cdc42se1, Cdk1, Cxcr4, Dock6, Elmo2, Emp1, Emp3, Eno2, Igfbp1, Iqgap1, Itgb4, Lbp, Marcks, Myc, Pak3, Pfkm, Pfkp, Pgam2, Pik3ap1, Pink1, Plekhg2, Postn, Rac2, Rhoq, Rps15a, Serpine1, Slc2a2, Slc5a2 (PMID 19717638)
- Cfd, Fgb, Fgg, Gstm3, Krt14, Krt17, Lif, Ms4a7, Olr1, Pla2g2d, Slc27a3, Socs3, Sprr1a, Wfdc18 (PMID 21834575)
- Acaca, Acacb (PMID 21167265)

The compound results in decreased expression of mRNA:
- Cyp1a1, Dchs1, Foxo1, Hpgd, Myo5a, Nqo1, Nqo2, Nup50, Scaf11, Slc22a6 (PMID 19717638)
- Cpt1a, Ppara, Slc22a1, Slc22a2, Slc22a4, Slc22a5, Slc22a8 (PMID 21167265)
- Grid1, Kap, Mypn, Pou3f1, Slc7a13 (PMID 21834575)

The compound results in decreased expression of protein:
- Slc22a2, Slc22a4, Slc22a5, Slc22a8 (PMID 21167265)
- Hmox1, Nfe2l2, Nqo1 (PMID 32660364)

The compound results in increased cleavage of protein:
- Casp3 (PMID 32660364)

The compound results in decreased lipidation of protein:
- Cd59b (PMID 27931811)

Interactions in context:
- NFE2L2 protein affects the reaction [the compound results in increased cleavage of CASP3 protein] (PMID 32660364)
- NFE2L2 protein affects the reaction [the compound results in decreased expression of HMOX1 protein] (PMID 32660364)
- NFE2L2 protein affects the reaction [the compound results in decreased expression of NFE2L2 protein] (PMID 32660364)
- NFE2L2 protein affects the reaction [the compound results in decreased expression of NQO1 protein] (PMID 32660364)
- the compound results in increased mutagenesis of and results in decreased activity of PIGA protein (PMID 27931811)

Effects on cell and tissue processes:
- the compound results in increased apoptotic process, in Kidney, Cell Line (PMID 32660364)
- NFE2L2 protein affects the reaction [the compound results in increased apoptotic process], in Kidney, Cell Line (PMID 32660364)
- the compound results in decreased cellular metabolic process, in Kidney, Cell Line (PMID 32660364)
- the compound results in decreased GPI anchor biosynthetic process, in Reticulocytes (PMID 27931811)
- the compound results in increased necrotic cell death, in Kidney, Cell Line (PMID 32660364)
- the compound affects reactive oxygen species metabolic process, in Kidney, Cell Line (PMID 32660364)
- [the compound affects reactive oxygen species metabolic process] which results in increased abundance of Reactive Oxygen Species, in Kidney, Cell Line (PMID 32660364)
- NFE2L2 protein affects the reaction [[the compound affects reactive oxygen species metabolic process] which results in increased abundance of Reactive Oxygen Species], in Kidney, Cell Line (PMID 32660364)

Compound: Aristolochic Acids (MeSH D034341)
